Text mining of the figure suggests these Homo sapiens genes: CASP2, CASP14, CASP6, CASP1, AIFM1, CASP4, ITGB3BP, CASP10, CASP3, CASP5, AKR1C1, CASP9, CASP8, CASP12, CASP7

Caption: Model for NRIF3- or DD1-induced apoptosis. We suggest that breast cancer cells contain a specific death switch that can be selectively triggered by NRIF3 or its death domain DD1. Triggering of this switch by NRIF3 or DD1 leads to activation of caspase 2. Activated caspase 2 promotes MMP, which results in the release of AIF. The released AIF then mediates effector caspase-independent cell death (which is insensitive to zVAD-fmk). The antiapoptotic factor Bcl-2 could inhibit this pathway by acting either upstream of caspase 2 (to prevent its activation) or downstream of caspase 2 (to prevent caspase 2-mediated MMP) (). It is also possible that activated caspase 2 can directly elicit cell death (dashed line) in addition to the depicted mitochondrion-mediated pathway.
Paper: The NRIF3 Family of Transcriptional Coregulators Induces Rapid and Profound Apoptosis in Breast Cancer Cells. Dangsheng Li, et al. Mol Cell Biol. 2004 May;24(9):3838-3848. PMC387764, FIG. 8
Pathway figure: NRIF3- or DD1-induced apoptosis
